a cis,cis-delta11,23-3-oxo-C42:2-[acp] (cpd28390) in ModelSEED biochemistry

formula C56H102N3O10PR2S, charge 0; SMILES *[NH2+][C@@H](COP(=O)([O-])OCC(C)(C)[C@@H](O)C(=O)NCCC(=O)NCCSC(=O)CC(=O)CCCCCCC/C=C\CCCCCCCCCC/C=C\CCCCCCCCCCCCCCCCCC)C(*)=O

Synonyms: cis-cis-D11-23-3-oxo-C42-2-ACPs

MetaCyc cis-cis-D11-23-3-oxo-C42-2-ACPs

Formed in:
- Malonyl-acyl-carrierprotein- + a cis,cis-delta9,21-C40:2-[acp] <=> CO2 + Holo-ACP-Synthases + a cis,cis-delta11,23-3-oxo-C42:2-[acp] (rxn26681, EC 2.3.1.179)
- Malonyl-acyl-carrierprotein- + a cis,cis-delta9,21-C40:2-[acp] <=> CO2 + ACP + a cis,cis-delta11,23-3-oxo-C42:2-[acp] (rxn42971)
Consumed in:
- NADPH + H+ + a cis,cis-delta11,23-3-oxo-C42:2-[acp] <=> NADP + a cis,cis-delta11,23-3-hydroxyC42:2-[acp] (rxn26687, EC 1.1.1.100)